# Dihydroflavonol 4-reductase (DFR, UniProt P51102)

Organism: Arabidopsis thaliana
EC: 1.1.1.219;1.1.1.234

## Function
Dihydroflavonol 4-reductase (DFR), located on the cytosolic side of the endoplasmic reticulum, catalyzes several reactions in flavonoid biosynthesis whereby a dihydroflavonol is reduced to the corresponding cis-flavan-3,4-diol. DFR catalyzes the conversion of taxifolin to leucocyanidin as well as the conversion of dihydrokaempferol to leucopelargonidin.

## Reactions catalysed
Aromadendrin + NADPH + Hydrogen Ion => Leucopelargonidin + NADP
Taxifolin + NADPH + Hydrogen Ion => Leucocyanidin + NADP
Garbanzol + NADPH + Hydrogen Ion => 5-Deoxyleucopelargonidin + NADP
Fustin + NADPH + Hydrogen Ion => 5-Deoxyleucocyanidin + NADP
Naringenin + NADPH + Hydrogen Ion => Apiforol + NADP
Eriodictyol + NADPH + Hydrogen Ion => Luteoforol + NADP